Curated chemical-gene interactions, Comparative Toxicogenomics Database
Organism: Homo sapiens

The compound binds to protein:
- SHBG (PMID 25349334)

Compound: 3-hydroxyflavanone (MeSH C468910)
